EXD3 (Homo sapiens): relations recorded in Comparative Toxicogenomics Database
This database curates links between chemicals and genes. Its gene-to-gene pairs are inferred by rule, often only because both genes are linked to the same chemical, so the cited papers may not show a direct effect.

EXD3 has its expression controlled by NOG [PMID 27188386].
EXD3 is affected by 17beta-estradiol [PMID 22574217]; Aflatoxin B2 alpha [PMID 30157460]; Arsenic [PMID 25304211]; acrylamide [PMID 32763439]; aflatoxin B1 [PMID 30157460]; benzo[a]pyrene [PMID 21871943, 27901495, 32234424]; benzo[e]pyrene [PMID 30157460]; bis(2-ethylhexyl) phthalate [PMID 31163220]; bisphenol A [PMID 22574217, 33670352]; butanal [PMID 26079696]; dorsomorphin [PMID 27188386]; doxorubicin [PMID 29803840]; mercury dibromide [PMID 26272509, 27188386]; methapyrilene [PMID 30157460]; methylmercury chloride [PMID 28001369]; phenylmercury acetate [PMID 26272509, 27188386]; silicon dioxide [PMID 25895662]; sunitinib [PMID 31533062]; thimerosal [PMID 27188386]; trichostatin A [PMID 24935251]; valproic acid [PMID 23179753, 24935251, 26272509, 27188386, 28001369, 29154799].